FBXL21P: pathway-derived functional interactions
Reactome functional interaction network. Organism: Homo sapiens.

- FBXL21P acts on [catalysis, same complex, shared input] UBE2A.
- FBXL21P acts on and is acted on by [catalysis, same complex, shared input] CCDC22, COMMD1, CUL1, DCUN1D3, RBX1, RPS27A, SKP1, UBA52, UBB, UBC.
- FBXL21P acts on and is acted on by [catalysis, shared input] BTRC, CCNF, DTX3L, FBXL12, FBXL13, FBXL14, FBXL15, FBXL16, FBXL18, FBXL19, FBXL20, FBXL22, FBXL3, FBXL4, FBXL5, FBXL7, FBXL8, FBXO10, FBXO11, FBXO15, FBXO17, FBXO2, FBXO21, FBXO22, FBXO27, FBXO30, FBXO31, FBXO32, FBXO4, FBXO40, FBXO41, FBXO44, FBXO6, FBXO7, FBXO9, FBXW10, FBXW11, FBXW12, FBXW2, FBXW4, FBXW5, FBXW7, FBXW8, FBXW9, HECTD2, HERC5, HERC6, HUWE1, LMO7, LONRF1, MIB2, MYLIP, NEDD4L, RBBP6, RBCK1, RLIM, RNF114, RNF115, RNF144B, RNF19A, RNF19B, RNF213, RNF217, SIAH1, SIAH2, SKP2, SMURF2, SPSB1, TRIM21, TRIM36, TRIM69, TRIP12, UBR2, UNKL, WSB1, ZNRF1, ZNRF2.
- FBXL21P is acted on by [catalysis, inhibition, same complex, shared input] DCUN1D1, NEDD8, UBE2M.
- FBXL21P is acted on by [catalysis] COPS2, COPS3, COPS4, COPS5, COPS6, COPS7A, COPS7B, COPS8, GPS1.
- FBXL21P is functionally linked, without direction, to [same complex, shared input] CAND1, CRY1, CRY2.
- FBXL21P is functionally linked, without direction, to [shared input] UBE2D1.